Automatic matches of the figure's words to Homo sapiens gene names (unchecked): TRPV1, CPZ, AHR, EBP, ARNT, CYP1A1

Caption: Diagram of the regulation of CYP1A1 by capsaicin in Hepa-1c1c7 cells. Capsaicin (CPS) alone weakly enhanced AhR activation. Additionally, capsaicin activates the TRPV1 receptor and then induces raised intracellular calcium and thus activates the PI3-kinase/Akt signalling pathway. PI3-kinase/Akt signalling induces C/EBPβ protein expression and activation. PAHs such as 3-MC and capsaicin bind to AhR and are then degraded by hsp90. The PAHs/AhR complex binds ARNT and this complex is then translocated to the nucleus. The translocated capsaicin or PAHs and AhR/ARNT complex binds to the XRE site and thus CYP1A1 expression is increased. C/EBPβ activated by capsaicin prevents the PAHs/AhR/ARNT complex from binding to the XRE. C/EBP, CCAAT/ enhancer-binding protein; PAH, poly aryl hydrocarbon; TRPV1, transient receptor potential vanilloid type-1 receptor; 3-MC, 3-methylcholanthrene; AhR, aryl hydrocarbon receptor; XRE, xenobiotic response element.
Paper: CCAAT/ enhancer-binding protein β activation by capsaicin contributes to the regulation of CYP1A1 expression, mediated by the aryl hydrocarbon receptor. Eun Hee Han, et al. Br J Pharmacol. 2011 Nov;164(6):1600-1613. PMC3230808, F7
Pathway figure: Regulation of CYP1A1 by capsaicin in Hepa-1c1c7 cells
